Hyaluronic acid and chondroitin sulfate, alone or in combination, efficiently counteract induced bladder cell damage and inflammation
Hyaluronic acid and chondroitin sulfate, alone or in combination, efficiently counteract induced bladder cell damage and inflammation. Antonietta Stellavato, et al. PLoS One. 2019;14(6):e0218475. PMC6592599, Fig 1

. Schematic drawing of the signaling pathway related to the inflammation response to a TNFα insult, in the in vitro IC/BPS model.

Possible Homo sapiens genes, matched automatically to the figure's text: TNF, CXCL8, NFKB1
